EC 1.13.11.75: all-trans-8'-apo-beta-carotenal 15,15'-oxygenase

Other names: 8'-apo-beta-carotenal 15,15'-oxygenase
Class: Oxidoreductases (EC 1.-.-.-) > Acting on single donors with incorporation of molecular oxygen (oxygenases). The oxygen incorporated need not be derived from O2 (EC 1.13.-.-) > With incorporation of two atoms of oxygen (EC 1.13.11.-)
Reaction catalysed:
- all-trans-8'-apo-beta-carotenal + O2 = (2E,4E,6E)-2,6-dimethylocta-2,4,6-trienedial + all-trans-retinal
Rhea reactions: all-trans-8'-apo-beta-carotenal + O2 = (2E,4E,6E)-2,6-dimethylocta-2,4,6-trienedial + all-trans-retinal (RHEA:26385)
Comments:
- The enzyme is involved in retinal biosynthesis in bacteria.
- Formerly EC 1.14.99.41 and EC 1.14.99.n1.
Cofactors recorded on its proteins: Fe(2+) (1)

Swiss-Prot proteins (1 in 1 organisms):
- Synechocystis sp. (strain ATCC 27184 / PCC 6803 / Kazusa): sll1541 (P74334)
